Protein complexes predicted from mass spectrometry experiments, hu.MAP 3.0, confidence level 2 of 6 (1 is the highest)
Organism: Homo sapiens

Complex 05828.1: FASTKD1, SLC25A29, PISD, MAN1B1
Complex 05829.1: CYCS, PLGRKT
Complex 05830.1: EDDM3A, ADI1
Complex 05831.1: ZNF200, TASOR2, ZNF597
Complex 05832.1: TNPO2, MTOR, THADA, CIP2A, SAAL1, VSIG2, XPO6, NUP85, XPO4, XPO5, EIF2B3, EIF2B4, XPO7, TNPO3
Complex 05833.1: USP14, ETF1
Complex 05834.1: POP7, RPP25L, IBTK
Complex 05835.1: BLTP2, RADX, URGCP, VPS13A, DNAJC7
Complex 05836.1: CDX1, LLGL2, KBTBD6, RBFA, KBTBD8, KBTBD7, TEFM, PARD6B, GREM2
Complex 05837.1: ITGAM, ARHGDIB, CYP3A43
Complex 05838.1: HOXC8, MAPK8IP3, MAPK8IP1
Complex 05839.1: KLRC3, RNF167
Complex 05840.1: GPM6A, STX1B, GPM6B
Complex 05841.1: VIPR2, AIG1
Complex 05842.1: UBE2M, UBA3, DCUN1D1
Complex 05843.1: AP1G1, AP1G2, AP1S2, MEA1, AP1AR, AFTPH, AP1S3, AP1M1, KIF13A, HEATR5B, SYNRG, AP1M2
Complex 05844.1: MMP15, BLZF1, GORASP2, TMED7
Complex 05845.1: ALOX12B, CSTA, ARG1, JUP, DSP, TGM1, AZGP1, CASP14, HAL, DSG1, DSC1, ASAH1, PKP1, CDSN, ECM1, FLG2, KPRP, SBSN, NCCRP1, HRNR, SERPINA12, SDR9C7, SERPINB12, S100A14
Complex 05846.1: CASC3, ZC3H11A, EIF4A3, THOC5, DDX39B, NCBP3, VIRMA, CCDC9, CHTOP
Complex 05847.1: FAM168B, RBFOX2, MSI1, ATXN2
Complex 05848.1: PRDM15, RPL11, MDM2
Complex 05849.1: AP2A2, AP2A1, EPS15, AP2S1, AP2B1, FCHO2, CLINT1, RALBP1, ITSN1, AAK1, AAGAB, ARFGAP1, NECAP1, REPS2, STON2, AP2M1, REPS1, CCDC32, NECAP2, ITSN2, EPS15L1
Complex 05850.1: ZNF511, TMCO6, LSM5
Complex 05851.1: WTAP, CBLL2, METTL14
Complex 05852.1: HSPD1, SLC25A39
Complex 05853.1: CSPG5, MLX
Complex 05854.1: LRRC52, NETO1
Complex 05855.1: PIP4K2C, DCUN1D1
Complex 05856.1: TMEM255A, LDLRAD3, WWP1, TMEM51
Complex 05857.1: PCYT1A, PCYT1B
Complex 05858.1: RNF151, RPL3L
Complex 05859.1: SETDB1, ATF7IP, ARL14EP
Complex 05860.1: SUMO2, SGPP2, SAE1, UBA2
Complex 05861.1: ATL3, FASTKD5, ATL2, L2HGDH
Complex 05862.1: VGF, IL20
Complex 05863.1: ELP1, PLEKHN1, ELP2, ELP3, KPTN
Complex 05864.1: ALOX5AP, FRA10AC1, RHBDD1
Complex 05865.1: SLC6A6, FZD5, OTUD6A, SLC35B4, GPR21, XKR8
Complex 05866.1: BAG2, P0DMV9, HSPA8, ARFIP1, HSPA2, FRG1, EDRF1, C3orf38, DPH2, ILRUN, ARMC1, HSPBP1
Complex 05867.1: PTPN14, SLFN12, PDLIM7
